MNXR187415: reaction in the MetaNetX namespace

Reaction: 9,10-12,13-Diepoxyoctadecanoate (MNXM15096) + Flavin (MNXM729101) + H2O (WATER) = Reduced flavin (MNXM728242) + O2 (MNXM735438) + (12R,13S)-epoxy-(9Z)-octadecenoate (MNXM91839)
Not balanced or not checked.
Compounds:
- 9,10-12,13-Diepoxyoctadecanoate (MNXM15096; chebi:34500), C18H32O4, charge 0, SMILES CCCCCC1OC1CC1OC1CCCCCCCC(=O)O
- Flavin (MNXM729101; seedM:cpd11630), C12H9N4O2*, charge 0, SMILES [*]N1C2=CC(C)=C(C)C=C2N=C2C(=O)NC(=O)N=C21
- H2O (WATER; mnx:WATER), H2O, charge 0, SMILES [H]O[H]
- Reduced flavin (MNXM728242; seedM:cpd21035), C12H11N4O2*, charge 0, SMILES [*]N1C2=CC(C)=C(C)C=C2NC2C(=O)NC(=O)N=C21
- O2 (MNXM735438; chebi:15379), O2, charge 0, SMILES O=O
- (12R,13S)-epoxy-(9Z)-octadecenoate (MNXM91839; chebi:194416), C18H31O3, charge -1, SMILES CCCCC[C@@H]1O[C@@H]1C/C=C\CCCCCCCC(=O)[O-]

The same reaction in each source database:
- ModelSEED rxn47392: O2 + Vernolic acid + Reduced flavin = H2O + H+ + 9,10-12,13-Diepoxyoctadecanoate + Flavin
